Pathway: tricarboxylic acid cycle
Organism: Desulfatibacillum aliphaticivorans

Class: Carbohydrate metabolism

Sub-pathway: succinate from succinyl-CoA (ligase route)
Step 1 of 1: Succinate--CoA ligase [ADP-forming] subunit beta, gene sucC (Dalk_3783), UniProt B8FLW6, EC 6.2.1.5
  succinyl-CoA + ADP + phosphate => succinate + ATP + CoA [RHEA:17661]
  succinyl-CoA + GDP + phosphate => GTP + succinate + CoA [RHEA:22120]
  Cofactors: Mg(2+)
  Function: Succinyl-CoA synthetase functions in the citric acid cycle (TCA), coupling the hydrolysis of succinyl-CoA to the synthesis of either ATP or GTP and thus represents the only step of substrate-level phosphorylation in the TCA. The beta subunit provides nucleotide specificity of the enzyme and binds the substrate succinate, while the binding sites for coenzyme A and phosphate are found in the alpha subunit.
  Evidence for the pathway: by sequence model
